MNXR193377: reaction in the MetaNetX namespace

Reaction: (11S,16S)-7-oxo-ent-kauran-11,16-epoxy-19-oate (MNXM1132434) + H(+) (MNXM1) + NADPH (MNXM738702) = (7R,11S,16S)-7-hydroxy-ent-kauran-11,16-epoxy-19-oate (MNXM1132438) + NADP(+) (MNXM5)
Mass and charge balanced.
Compounds:
- (11S,16S)-7-oxo-ent-kauran-11,16-epoxy-19-oate (MNXM1132434; metacycM:CPD-23576), C20H27O4, charge -1, SMILES CC12C[C@]34C[C@H]1C(C[C@H]3[C@]1(C)CCC[C@@](C)(C(=O)[O-])[C@H]1CC4=O)O2
- H(+) (MNXM1; mnx:PROTON), H, charge 1, SMILES [H+]
- NADPH (MNXM738702; chebi:57783), C21H26N7O17P3, charge -4, SMILES NC(=O)C1=CN([C@@H]2O[C@H](COP(=O)([O-])OP(=O)([O-])OC[C@H]3O[C@@H](N4C=NC5=C4N=CN=C5N)[C@H](OP(=O)([O-])[O-])[C@@H]3O)[C@@H](O)[C@H]2O)C=CC1
- (7R,11S,16S)-7-hydroxy-ent-kauran-11,16-epoxy-19-oate (MNXM1132438; metacycM:CPD-23580), C20H29O4, charge -1, SMILES CC12C[C@]34C[C@H]1C(C[C@H]3[C@]1(C)CCC[C@@](C)(C(=O)[O-])[C@H]1C[C@H]4O)O2
- NADP(+) (MNXM5; chebi:58349), C21H25N7O17P3, charge -3, SMILES NC(=O)C1=CC=C[N+]([C@@H]2O[C@H](COP(=O)([O-])OP(=O)([O-])OC[C@H]3O[C@@H](N4C=NC5=C4N=CN=C5N)[C@H](OP(=O)([O-])[O-])[C@@H]3O)[C@@H](O)[C@H]2O)=C1

The same reaction in each source database:
- MetaCyc RXN-21741: (7R,11S,16S)-7-hydroxy-ent-kauran-11,16-epoxy-19-oate + NADP+ <= (11S,16S)-7-oxo-ent-kauran-11,16-epoxy-19-oate + NADPH + H+
